MNXR110674: violaxanthin-neoxanthin isomerase (epoxide-opening)

Reaction: 9'-cis-neoxanthin = 9-cis-violaxanthin
Mass and charge balanced.
Compounds:
- 9'-cis-neoxanthin (MNXM1371445; chebi:35306), C40H56O4, charge 0, SMILES CC(=C/C=C/C(C)=C/C=C/C=C(C)/C=C/C=C(\C)C=C=C1C(C)(C)C[C@H](O)C[C@@]1(C)O)/C=C/[C@@]12O[C@]1(C)C[C@@H](O)CC2(C)C
- 9-cis-violaxanthin (MNXM2798; chebi:35305), C40H56O4, charge 0, SMILES CC(=C/C=C/C(C)=C/C=C/C=C(C)/C=C/C=C(C)/C=C/[C@@]12O[C@]1(C)C[C@@H](O)CC2(C)C)/C=C/[C@@]12O[C@]1(C)C[C@@H](O)CC2(C)C
EC numbers: 5.3.99.9 (neoxanthin synthase)

The same reaction in each source database:
- KEGG R06951 (violaxanthin-neoxanthin isomerase (epoxide-opening)): 9-cis-Violaxanthin <=> 9'-cis-Neoxanthin
- ModelSEED rxn04760 (violaxanthin-neoxanthin isomerase (epoxide-opening); R06951): 9'-cis-Neoxanthin = 9-cis-Violaxanthin
